Organism: Escherichia coli K-12 MG1655
Source: ECMDB

Proteins:
Alcohol dehydrogenase, propanol-preferring (adhP, b1478, P39451); Aldehyde-alcohol dehydrogenase (adhE, b1241, P0A9Q7); GSH-dependent disulfide bond oxidoreductase (yfcG, b2302, P77526); Glutathione S-transferase (gst, b1635, P0A9D2); Glutathione S-transferase YfcF (yfcF, b2301, P77544); predicted Fe-containing alcohol dehydrogenase, Pfam00465 family (yiaY, b3589, P37686)

Metabolites:
Aldehyde; Glutathione; Halide; Hydrogen ion; Ketone; NAD; NADH; Secondary alcohol

Pathway: Metabolism of xenobiotics by cytochrome P450 (ec00980)